ModelSEED biochemistry: compounds

Escherichia coli serotype O:1A O antigen repeat unit (cpd46032): formula C34H58N2O23, charge 0, mass 862.832; SMILES CC(=O)N[C@@H]1[C@H](O[C@H]2[C@H](O[C@@H]3[C@@H](O)[C@H](C)O[C@@H](O[C@@H]4[C@@H](O)[C@H](C)O[C@H](O[C@H]5[C@H](O)[C@@H](NC(C)=O)[C@H](O)O[C@@H]5CO)[C@@H]4O)[C@@H]3O)O[C@@H](C)[C@H](O)[C@H]2O)O[C@H](CO)[C@@H](O)[C@@H]1O; InChIKey RENWTGZTMRAMPA-YNOJZVEVSA-N; synonyms Escherichia coli serotype O:1A1 O antigen repeat unit; N-acetyl-beta-D-mannosaminyl-(1->2)-alpha-L-rhamnopyranosyl-(1->3)-alpha-L-rhamnopyranosyl-(1->3)-beta-L-rhamnopyranosyl-(1->34)-N-acetyl-beta-D-glucosamine; beta-D-ManNAc-(1->2)-alpha-L-Rha-(1->3)-alpha-L-Rha-(1->3)-beta-L-Rha-(1->4)-beta-D-GlcNAc; MetaCyc CPD-24176
Salmonella enterica serotype O:6,7 O antigen repeat unit (group C1, Ohio) (cpd46033): formula C38H65NO31, charge 0, mass 1031.92; SMILES CC(=O)N[C@@H]1[C@@H](O[C@@H]2O[C@H](CO)[C@@H](O)[C@H](O)[C@@H]2O[C@H]2O[C@H](CO)[C@@H](O)[C@H](O)[C@@H]2O[C@H]2O[C@H](CO)[C@@H](O)[C@H](O[C@H]3O[C@H](CO)[C@@H](O)[C@H](O)[C@H]3O)[C@@H]2O[C@@H]2O[C@H](CO)[C@@H](O)[C@H](O)[C@@H]2O)[C@H](O)[C@@H](CO)O[C@H]1O; InChIKey LJRAMMGAOMRGKN-RGSCGGSYSA-N; synonyms Salmonella enterica group C1 (Ohio) O antigen repeat unit; beta-D-Man-(1->2)-[alpha-D-Glc-(1->3)]-alpha-D-Man-(1->2)-alpha-D-Man-(1->2)-beta-D-Man-(1->3)-beta-D-GlcNAc; beta-D-mannopyranosyl-(1->2)-[alpha-D-glucopyranosyl-(1->3)]-alpha-D-mannopyranosyl-(1->2)-alpha-D-mannopyranosyl-(1->2)-beta-D-mannopyranosyl-(1->3)-N-acetyl-beta-D-glucosamine; MetaCyc CPD-24025
Salmonella enterica serotype O:63 O antigen repeat unit (cpd46034): formula C36H61N3O25, charge 0, mass 935.883; SMILES CC(=O)N[C@H]1[C@@H](O)[C@@H](C)O[C@H](O[C@@H]2[C@H](O)[C@@H](O)[C@H](O[C@H]3[C@H](O)[C@@H](O)[C@@H](O[C@@H]4[C@H](O)[C@@H](NC(C)=O)[C@@H](O[C@H]5[C@@H](O)[C@@H](CO)O[C@@H](O)[C@@H]5NC(C)=O)O[C@@H]4CO)O[C@@H]3CO)O[C@@H]2CO)[C@@H]1O; InChIKey UYBDCOUMDIUPKH-OKLGANKHSA-N; synonyms 3-acetamido-3-deoxy-alpha-D-fucopyranosyl-(1->4)-beta-D-galactopyranosyl-(1->4)-alpha-D-glucopyranosyl-(1->4)-N-acetyl-alpha-D-galactosaminyl-(1->3)-N-acetyl-beta-D-galactosamine; alpha-D-Fuc3NAc-(1->4)-beta-D-Gal-(1->4)-alpha-D-Glc-(1->4)-alpha-D-GalNAc-(1->3)-beta-D-GalNAc; MetaCyc CPD-23937
b-dglc-HEX-1:4 (cpd46035): synonyms beta-Glcf; MetaCyc B-DGLC-HEX-1:4
Salmonella enterica serotype O:61 O antigen repeat unit (cpd46036): formula C32H55N5O17, charge 0, mass 781.81; SMILES CC(=[NH2+])N[C@@H]1[C@H](O[C@H]2[C@H](O)[C@@H](CO)O[C@H](O)[C@@H]2NC(C)=O)O[C@@H](C)[C@@H](O)[C@H]1O[C@@]1(C(=O)[O-])C[C@@H](O)[C@H](NC(=O)C[C@@H](C)O)C(CC(NC(C)=O)C(C)O)O1; InChIKey DQEGTTUHNGEWJV-ANYPZTFOSA-N; synonyms alpha-7-acetamido-3,5,7,9-tetradeoxy-5[(R)-3-hydroxybutanoylamino]-L-glycero-D-galacto-non-2-ulosonyl-(2->3)-2,6-dideoxy-2-acetamidino-alpha-L-galactosyl-(1->3)-N-acetyl-alpha-D-glucosamine; alpha-8eLeg5RHb7Ac-(2->3)-alpha-L-FucNAm-(1->3)-alpha-D-GlcNAc; MetaCyc CPD-23865
Salmonella enterica serotype O:45 O antigen repeat unit (cpd46037): formula C39H62NO30, charge -1, mass 1024.907; SMILES CC(=O)N[C@@H]1[C@@H](O[C@@H]2O[C@H](CO)[C@H](O[C@@H]3O[C@H](CO)[C@@H](O[C@@H]4O[C@@H](C)[C@@H](O[C@@H]5O[C@H](C(=O)[O-])[C@@H](O)[C@H](O)[C@H]5O)[C@@H](OC(C)=O)[C@@H]4O)[C@H]3O)[C@H](O)[C@H]2O[C@@H]2O[C@@H](C)[C@@H](O)[C@@H](O)[C@@H]2O)[C@H](O)[C@@H](CO)O[C@H]1O; InChIKey QFRTWGHEHCZWCV-FDMHJPTQSA-M; synonyms Salmonella enterica group W O antigen repeat unit; beta-D-GlcA-(1->4)-3-O-acetyl-alpha-L-Fuc-(1->3)-beta-D-Ribf-(1->4)-[alpha-L-Fuc-(1->2)]-beta-D-Gal-(1->3)-beta-D-GlcNAc; beta-D-glucuronosyl-(1->4)-3-O-acetyl-alpha-L-fucopyranosyl-(1->3)-beta-D-ribofuranosyl-(1->4)-[alpha-Lfucopyranosyl-(1->2)]-beta-D-galactopyranosyl-(1->3)-N-acetyl-beta-D-glucosamine; MetaCyc CPD-23808
Escherichia coli serotype O:113 O antigen repeat unit (cpd46038): formula C34H52N2O28, charge -2, mass 936.781; SMILES CC(=O)N[C@@H]1[C@@H](O[C@@H]2O[C@H](CO)[C@H](O)[C@H](O)[C@H]2O)[C@@H](O[C@@H]2O[C@H](CO)[C@@H](O)[C@H](O[C@@H]3O[C@H](C(=O)[O-])[C@H](O)[C@H](O[C@H]4O[C@H](C(=O)[O-])[C@H](O)[C@H](O)[C@H]4O)[C@H]3O)[C@H]2NC(C)=O)[C@@H](CO)O[C@H]1O; InChIKey OZWGSCQZYXKGEC-NYJIVHSDSA-L; synonyms alpha-D-GalA-(1->3)-alpha-D-GalA-(1->3)-beta-D-GlcNAc-(1->4)-[beta-D-Gal-(1->3)]-beta-D-GalNAc; MetaCyc CPD-23718
Escherichia coli serotype O:183/Shigella boydii serotype O:10 O antigen repeat unit (cpd46039): formula C37H60NO31, charge -1, mass 1014.869; SMILES CC(=O)N[C@@H]1[C@@H](O[C@H]2O[C@H](CO)[C@@H](O)[C@H](O)[C@@H]2O[C@H]2O[C@H](CO[C@H]3O[C@H](CO)[C@H](O[C@@H]4O[C@H](C(=O)[O-])[C@@H](O[C@@H]5O[C@H](CO)[C@@H](O)[C@H]5O)[C@H](O)[C@H]4O)[C@H](O)[C@H]3O)[C@@H](O)[C@H](O)[C@@H]2O)[C@@H](O)[C@@H](CO)O[C@H]1O; InChIKey AAMISBMLDBJIRS-DKJPWCHBSA-M; synonyms Shigella boydii O10 O antigen repeat unit; Shigella boydii serotype 10 O antigen repeat unit; Shigella boydii type 10 O antigen repeat unit; beta-D-Ribf-(1->4)-beta-D-GlcA-(1->4)-alpha-D-Gal-(1->6)-alpha-D-Man-(1->2)-alpha-D-Man-(1->3)-beta-D-GalNAc; beta-D-ribofuranosyl-(1->4)-beta-D-glucuronosyl-(1->4)-alpha-D-galactopyranosyl-(1->6)-alpha-D-mannopyranosyl-(1->3)-alpha-D-mannopyranosyl-(1->3)-N-acetyl-beta-D-galactosamine; MetaCyc CPD-24153
Salmonella enterica serotype O:8 O antigen repeat unit (group C2) (cpd46040): formula C32H54O24, charge 0, mass 822.764; SMILES CC(=O)O[C@H]1[C@H](O[C@@H]2[C@@H](O[C@@H]3[C@@H](O[C@@H]4[C@@H](O)[C@@H](O)O[C@H](CO)[C@@H]4O)O[C@H](CO)[C@@H](O)[C@@H]3O)O[C@H](CO)[C@@H](O)[C@@H]2O)O[C@@H](C)[C@H](O)[C@H]1O[C@H]1O[C@H](C)[C@H](O)C[C@H]1O; InChIKey KRIHRPLZEBXIJK-SUNYDRKTSA-N; synonyms Salmonella enterica group C2 O antigen repeat unit; alpha-abequosyl-(1->3)-2-O-acetyl-alpha-L-rhamnosyl-(1->2)-alpha-D-mannopyranosyl-(1->2)-alpha-D-mannopyranosyl-(1->3)-alpha-D-galactopyranose; MetaCyc CPD-24007
Salmonella enterica serotype O:39 O antigen repeat unit (cpd46041): formula C28H48N2O19, charge 0, mass 716.689; SMILES CC(=O)N[C@@H]1[C@@H](O)[C@@H](O[C@@H]2[C@H](O)[C@@H](O[C@H]3[C@H](O)[C@H](O[C@H]4[C@@H](O)[C@@H](CO)O[C@H](O)[C@@H]4NC(C)=O)O[C@@H](C)[C@H]3O)O[C@H](CO)[C@H]2O)O[C@H](C)[C@H]1O; InChIKey FCDDQNVXKVIZSW-DXCXBHKHSA-N; synonyms 3-acetamido-3-deoxy-alpha-D-quinovosaminyl-(1->3)-alpha-D-mannpyranose-(1->3)-N-acetyl-alpha-D-galactosamine; Salmonella enterica group Q O antigen repeat unit; alpha-D-Qui3NAc-(1->3)-alpha-D-Man-(1->3)-alpha-L-Fuc-(1->3)-alpha-D-GalNAc; MetaCyc CPD-23923
Escherichia coli serotype O:123 O antigen repeat unit (cpd46042): formula C39H65N5O22, charge 0, mass 955.963; SMILES CC(=O)N[C@@H]1[C@@H](O[C@H]2[C@H](O)[C@@H](COC(C)=O)O[C@H](O)[C@@H]2NC(C)=O)O[C@@H](C)[C@H](O)[C@H]1O[C@H]1O[C@H](CO[C@H]2O[C@H](C)[C@@H](NC(=O)[C@@H](C)NC(=O)C[C@H](C)O)[C@H](O)[C@H]2O)[C@@H](O)[C@H](O)[C@H]1NC(C)=O; InChIKey CSYSSWMVNHNRLH-XCWCNGSUSA-N; synonyms 4-deoxy-4-{[(S-3-hydroxybutanoyl-D-alanyl]amino}-beta-D-quinovosyl-(1->6)-N-acetyl-alpha-D-glucosaminyl-(1->3)-N-acetyl-alpha-L-quinovosamiyl-(1->3)-N,6-diacetyl-alpha-D-glucosamine; beta-D-Qui4N(D-Ala-SHb)-(1->6)-alpha-D-GlcNAc-(1->3)-alpha-L-QuiNAc-(1->3)--6-O-acetyl-alpha-D-GlcNAc; MetaCyc CPD-23853
Escherichia coli serotype O:1B/Salmonella enterica serotype O:42 O antigen repeat unit (cpd46043): formula C34H58N2O24, charge 0, mass 878.831; SMILES CC(=O)N[C@@H]1[C@H](O[C@H]2[C@H](O[C@H]3[C@H](O[C@H]4[C@@H](O[C@H]5[C@H](O)[C@@H](CO)O[C@@H](O)[C@@H]5NC(C)=O)O[C@H](CO)[C@H](O)[C@@H]4O)O[C@@H](C)[C@H](O)[C@H]3O)O[C@@H](C)[C@H](O)[C@H]2O)O[C@H](CO)[C@@H](O)[C@@H]1O; InChIKey NHXRBSWGPLDSHV-TXWJQNBXSA-N; synonyms Salmonella enterica group T O antigen repeat unit; N-acetyl-beta-D-mannosaminyl-(1->2)-alpha-L-rhamnopyranosyl-(1->2)-alpha-L-rhamnopyranosyl-(1->2)-alpha-D-galactopyranosyl-(1->3)-N-acetyl-beta-D-glucosamine; beta-D-ManNAc-(1->2)-alpha-L-Rha-(1->2)-alpha-L-Rha-(1->2)-alpha-D-Gal-(1->3)-beta-D-GlcNAc; MetaCyc CPD-23791
Porphyromonas gingivalis W50 O-LPS repeat unit (cpd46044): formula C24H42O20, charge 0, mass 650.584; SMILES C[C@@H]1O[C@@H](O[C@@H]2[C@@H](O)[C@H](O)O[C@H](CO)[C@@H]2O)[C@H](O)[C@H](O)[C@H]1O[C@H]1O[C@H](CO[C@H]2O[C@H](CO)[C@H](O)[C@H](O)[C@H]2O)[C@@H](O)[C@H](O)[C@H]1O; InChIKey LBENRRHDPYVADS-OCHWFYRUSA-N; synonyms alpha-D-Gal-(1->6)-alpha-D-Glu-(1->4)-alpha-L-Rha-(1->3)-beta-D-Gal; alpha-D-galactopyranosyl-(1->6)-alpha-D-glucopyranosyl-(1->4)-alpha-L-rhamnopyranosyl-(1->3)-beta-D-galactopyranose; MetaCyc CPD-24129
Salmonella enterica serotype O:6,14 O antigen repeat unit (Madellia) (cpd46045): formula C32H55NO26, charge 0, mass 869.778; SMILES CC(=O)N[C@@H]1[C@@H](O[C@@H]2O[C@H](CO)[C@@H](O)[C@H](O)[C@@H]2O[C@H]2O[C@H](CO)[C@@H](O[C@H]3O[C@H](CO)[C@@H](O)[C@H](O)[C@H]3O)[C@H](O)[C@@H]2O[C@H]2O[C@H](CO)[C@@H](O)[C@H](O)[C@@H]2O)[C@H](O)[C@@H](CO)O[C@@H]1O; InChIKey JGBICVMXJIVCNF-COWUVLJISA-N; synonyms alpha-D-Man-(1->2)-[alpha-D-Glc-(1->4)]-alpha-D-Man-(1->2)-beta-D-Man-(1->3)-alpha-D-GlcNAc; alpha-D-mannosyl-(1->2)-[alpha-D-glucosyl-(1->4)]-alpha-D-mannosyl-(1->2)-beta-D-mannosyl-(1->3)-N-acetyl-alpha-D-glucosamine; MetaCyc CPD-23953
Salmonella enterica serotype O:28ab O antigen repeat unit (cpd46046): formula C33H56N2O24, charge 0, mass 864.804; SMILES CC(=O)N[C@@H]1[C@@H](O)[C@H](O[C@H]2[C@@H](O)[C@H](O[C@@H]3[C@H](O[C@H]4O[C@H](CO)[C@H](O)[C@H](O)[C@H]4O)[C@@H](O)[C@H](O[C@H]4[C@@H](O)[C@@H](CO)O[C@H](O)[C@@H]4NC(C)=O)O[C@@H]3CO)O[C@@H]2CO)O[C@H](C)[C@H]1O; InChIKey ATTPRJBJESXWIU-ZZOPSGRMSA-N; synonyms Salmonella enterica group M O antigen repeat unit; N-3-acetyl-beta-D-quinovosaminyl-(1->3)-beta-D-ribofuranosyl-(1->4)-[alpha-D-galactopyranosyl-(1->3)]beta-D-galactosyl-(1->3)-N-acetyl-alpha-D-galactosamine; beta-D-Qui3NAc-(1->3)-beta-D-Ribf-(1->4)-[alpha-D-Gal-(1->3)]-beta-D-Gal-(1->3)-alpha-D-GalNAc; MetaCyc CPD-23900
Salmonella enterica serotype O:55 O antigen repeat unit (cpd46047): formula C36H61N3O25, charge 0, mass 935.883; SMILES CC(=O)N[C@@H]1[C@@H](O[C@H]2O[C@H](CO)[C@H](O[C@H]3O[C@H](CO[C@@H]4O[C@H](C)[C@H](O)[C@H](NC(C)=O)[C@H]4O[C@@H]4O[C@H](CO)[C@@H](O)[C@H](O)[C@H]4O)[C@@H](O)[C@H](O)[C@H]3O)[C@H](O)[C@H]2NC(C)=O)[C@H](O)[C@@H](CO)O[C@H]1O; InChIKey ALLCWLAZSAYUIT-HEFJOWIDSA-N; synonyms beta-D-Glc-(1->2)-beta-D-Fuc3NAc-(1->6)-alpha-D-Glc-(1->4)-alpha-D-GalNAc-(1->3)-beta-D-GlcNAc; beta-D-glucopyranosyl-(1->2)-3-acetamido-3-deoxy-beta-D-fucopyranosyl-(1->6)-alpha-D-glucopyranosyl-(1->4)-N-acetyl-alpha-D-galactosaminyl-(1->3)-N-acetyl-beta-D-glucosamine; MetaCyc CPD-23843
Salmonella enterica serotype O:17 O antigen repeat unit (cpd46048): formula C36H60N2O27, charge 0, mass 952.867; SMILES CC(=O)N[C@@H]1[C@H](OC[C@@H](O)[C@@H]2O[C@@H](O[C@H]3[C@H](O)[C@@H](CO)O[C@@H](O)[C@@H]3NC(C)=O)[C@H](OC(C)=O)[C@H]2O)O[C@H](CO)[C@@H](O)[C@@H]1O[C@H]1O[C@H](CO)[C@H](O[C@H]2O[C@@H]([C@H](O)CO)[C@H](O)[C@H]2O)[C@H](O)[C@H]1O; InChIKey GQHIEHUOQBWNGU-RDLDNKEXSA-N; synonyms Salmonella enterica group J O antigen repeat unit; alpha-D-Galf-(1->4)-alpha-D-Gal-(1->3)-beta-D-ManNAc-(1->6)-2-O-acetyl-beta-D-Galf-(1->3)-beta-D-GlcNAc; alpha-D-galactofuranosylf-(1->4)-alpha-D-galactopyranosyl-(1->3)-N-acetyl-beta-D-mannosaminyl-(1->6)-2-O-acetyl-beta-D-galactofuranosyl-(1->3)-N-acetyl-beta-D-glucosamine; MetaCyc CPD-23778
Porphyromonas gingivalis W50 A-LPS repeat unit (cpd46049): formula C48H82O44P, charge -1, mass 1394.123; SMILES O=P([O-])(O[C@H]1O[C@H](CO)[C@@H](O)[C@H](O)[C@@H]1O[C@H]1O[C@H](CO)[C@@H](O)[C@H](O)[C@@H]1O)O[C@@H]1[C@@H](OC[C@H]2O[C@H](OC[C@H]3O[C@H](O)[C@@H](O[C@H]4O[C@H](CO)[C@@H](O)[C@H](O)[C@@H]4O)[C@@H](O)[C@@H]3O)[C@@H](O[C@H]3O[C@H](CO)[C@@H](O)[C@H](O)[C@@H]3O[C@H]3O[C@H](CO)[C@@H](O)[C@H](O)[C@@H]3O)[C@@H](O)[C@@H]2O)O[C@H](CO)[C@@H](O)[C@@H]1O; InChIKey VQIJUGBLZFYNTB-MHHMKOHXSA-M; MetaCyc CPD-24394